ultra-long-chain ceramide synthase
Rhea reaction RHEA:61492

Enzyme classification: EC 2.3.1.298, ultra-long-chain ceramide synthase
Equation: an ultra-long-chain fatty acyl-CoA + a sphingoid base = an N-(ultra-long-chain-acyl)-sphingoid base + CoA + H(+)
Participants:
- an ultra-long-chain fatty acyl-CoA [ultra-long-chain fatty acyl-CoA(4−)]: CHEBI:143018; formula C22H31N7O17P3SR, charge -4; SMILES *C(=O)SCCNC(=O)CCNC(=O)[C@H](O)C(C)(C)COP(=O)([O-])OP(=O)([O-])OC[C@H]1O[C@@H](n2cnc3c(N)ncnc32)[C@H](O)[C@@H]1OP(=O)([O-])[O-]
- a sphingoid base [sphingoid base(1+)]: CHEBI:84410; formula C3H9NO2R, charge 1; SMILES *[C@@H](O)[C@@H]([NH3+])CO
- an N-(ultra-long-chain-acyl)-sphingoid base [N-(ultra-long-chain-acyl)-sphingoid base]: CHEBI:144713; formula C4H7NO3R2, charge 0; SMILES [1*][C@@H](O)[C@H](CO)NC([2*])=O
- CoA [coenzyme A(4−)]: CHEBI:57287; formula C21H32N7O16P3S, charge -4; SMILES CC(C)(COP(=O)([O-])OP(=O)([O-])OC[C@H]1O[C@@H](n2cnc3c(N)ncnc32)[C@H](O)[C@@H]1OP(=O)([O-])[O-])[C@@H](O)C(=O)NCCC(=O)NCCS
- H(+) [hydron]: CHEBI:15378; formula H, charge 1; SMILES [H+]
Reaction SMILES (left to right): *C(=O)SCCNC(=O)CCNC(=O)[C@H](O)C(C)(C)COP(=O)([O-])OP(=O)([O-])OC[C@H]1O[C@@H](N2C=NC3=C2N=CN=C3N)[C@H](O)[C@@H]1OP(=O)([O-])[O-].*[C@@H](O)[C@@H]([NH3+])CO>>[1*][C@@H](O)[C@H](CO)NC([2*])=O.CC(C)(COP(=O)([O-])OP(=O)([O-])OC[C@H]1O[C@@H](N2C=NC3=C2N=CN=C3N)[C@H](O)[C@@H]1OP(=O)([O-])[O-])[C@@H](O)C(=O)NCCC(=O)NCCS.[H+]
Status: approved, chemically balanced.
Cross-references: MetaCyc RXN-20365
Specific form of: a sphingoid base + a fatty acyl-CoA = an N-acyl-sphingoid base + CoA + H(+) (RHEA:53424)

Enzymes curated in Swiss-Prot (2 proteins, 2 organisms):
- Homo sapiens (Human): CERS3, Ceramide synthase 3 (Q8IU89; physiological direction left-to-right; experimental; PMID:22038835)
- Mus musculus (Mouse): Cers3, Ceramide synthase 3 (Q1A3B0; physiological direction left-to-right; experimental; PMID:22038835)

Literature: PMID:18541923, PMID:22038835, PMID:23826266, PMID:16753040
